Automatic matches of the figure's words to Homo sapiens gene names (unchecked): IL1B, DNMT3A, DNMT3B, GSDMD
Automatic matches of the figure's words to Mus musculus gene names (unchecked): Dnmt3a, Dnmt3b, Gsdmd

Caption: Schematic representation of the pathway leading to IL-1β release from NK92 and its inhibition by DMF or MMF. After binding TLR (and perhaps others), LPS activates caspase-1 which induces the synthesis of IL-1β. Also, LPS upregulates the mRNA for IL-1β, and stimulates GSDMD which induces pyroptosis in the cell membranes allowing the exocytosis of IL-1β. The activities of GSDMD are inhibited by the drug DMF and by MMF plausibly through hypermethylation of GSDMD gene, resulting in impairing the exocytosis of this cytokine, and preventing the pyroptosis of NK92 cells.
Paper: Gasdermin D Hypermethylation Inhibits Pyroptosis And LPS-Induced IL-1β Release From NK92 Cells. Jibran Sualeh Muhammad, et al. Immunotargets Ther. 2019;8:29-41. PMC6800286, F7
Pathway figure: The pathway leading to IL-1B release from NK92 and its inhibition by DMF or MMF
